GW 3965
Rattus norvegicus, Comparative Toxicogenomics Database, MeSH C473027

GW 3965 results in increased expression of mRNA:
- Abca1, Srebf1 (PMID 28315714)
- Cyp7a1 (PMID 17420776)

GW 3965 affects the expression of mRNA:
- Agtr1b, Agtr2 (PMID 17420776)

GW 3965 results in increased activity of protein:
- Nr1h3 (PMID 17420776)

Interactions in context:
- GW 3965 promotes the reaction [Decitabine inhibits the reaction [Cadmium Chloride results in decreased expression of APOE mRNA]] (PMID 30185694)
- GW 3965 inhibits the reaction [Palmitates results in increased cleavage of CASP3 protein] (PMID 21209018)
- GW 3965 inhibits the reaction [IL6 protein results in increased expression of SOCS3 protein] (PMID 27052460)
- GW 3965 inhibits the reaction [IL6 protein results in increased expression of STAT3 protein modified form] (PMID 27052460)
- GW 3965 promotes the reaction [Decitabine inhibits the reaction [Cadmium results in decreased expression of NR1H3 mRNA]] (PMID 28315714)
- GW 3965 inhibits the reaction [Palmitates results in increased cleavage of PARP1 protein] (PMID 21209018)
